# The Long Chain Fatty Acid Translocase (lcFAT) Family (TC 9.B.39)

Transporter Classification Database family. Class 9: Incompletely Characterized Transport Systems; subclass 9.B: Putative transport proteins. 13 transport systems.

9.B.39.1.1  CD36 (cluster of differentiation 36) antigen; once thought to be a plasma membrane fatty acid transporter of 472 aas and 2 TMSs, N- and C-terminal (Schwenk et al. 2010). Also called the scavenger receptor protein (SR-B2) as it binds many ligands including both Gram-positive and Gram-negative bacteria; it plays a role in immune development (Liu et al. 2016). Direct interaction of CD36 with glycerol phospholipids has been demonstrated (Tsuzuki et al. 2017). CD36 plays a role in the perception of specific odour-active volatile compounds including oleic aldehyde (cis-9-octadecenal), in the nasal cavity (Lee et al. 2017). Jay et al. 2020 have concluded that LCFAs diffuse rapidly across biological membranes and do not require an active protein transporter such as CD36 for their transmembrane movement. CD36 (SR-B2) may be a target to treat lipid overload-induced cardiac dysfunction (Glatz et al. 2020). CD36 is released into the circulation (cCD36) of WT mice in response to tail-vein injection of oxPCCD36. The presence of cCD36 in hyperlipidemia revealed a link between cCD36 and oxidized phospholipids generated under oxidative stress and low-grade inflammation associated with hyperlipidemia (Biswas et al. 2021). Inhibition of fatty acid translocase (FAT/CD36) palmitoylation enhances hepatic fatty acid beta-oxidation by increasing its localization to mitochondria and interaction with long-chain acyl-CoA synthetase 1 (Zeng et al. 2022). CD36 expression is related to human epidermal growth factor receptor 2 (HER2)-positive breast cancer (Ligorio et al. 2022). A CD36 transmembrane domain peptide interrupts CD36 interactions with membrane partners on macrophages and inhibits atherogenic functions (Huang et al. 2023). CD36 is a transmembrane glycoprotein receptor for oxidized low density lipoprotein (LDL) and other endogenous danger signals and promotes athero-thrombotic processes. CD36 associates physically with other transmembrane proteins, including integrins, tetraspanins, and toll-like receptors, which modulate CD36-mediated cell signaling. The CD36 N-terminal TMS contains a GXXXG sequence motif that mediates protein-protein interactions with many membrane proteins. Huang et al. 2023 thus hypothesized that the nTMS is involved in CD36 interactions with other membrane proteins. CD36 interactions with partner cell surface proteins on murine peritoneal macrophages were detected with an immunofluorescence-based proximity ligation cross linking assay (PLA) and confirmed by immunoprecipitation/immunoblot. Prior to performing these assays, cells were incubated with a synthetic 29 amino acid peptide containing the 22 amino acids of CD36 nTMD or a control peptide in which the glycine residues in GXXXG motif were replaced by valines. Macrophages were preincubated with peptides and then treated with oxLDL to assess LDL uptake and other properties. CD36 nTMD peptide treated cells compared to untreated or control peptide treated cells showed decreased CD36 surface associations with tetraspanin CD9 (TC# 8.A.40.1.9) and ameliorated pathologically important CD36 mediated responses to oxLDL, including uptake of DiI-labeled oxLDL, foam cell formation, ROS generation, and inhibition of migration (Huang et al. 2023). CD36 may play a role in transmembrane transport and tissue partition of per- and polyfluoroalkyl substances (PFASs) in mice (Jia et al. 2023). CD36 preferentially mediates intestinal absorption of dietary Z-astaxanthin and especially the 9- Z-isomer due to higher binding affinity (Zhang et al. 2024).
Example: CD36 of Mus musculus (Q08857) [Animals and slime molds]
Protein: Cd36 (Q08857) - Platelet glycoprotein 4 - Mus musculus (Mouse) - 2 TMS - Membrane / Multi-pass membrane protein
PMIDs: 7685021, 15489334
Pfam: PF01130

9.B.39.1.2  Two component Carotenoid transporter CBP/Cameo2 (Sakudoh et al., 2010). Transports lutein, a carotenoid (Sakudoh et al. 2013). Since SCRB15 (9.B.39.1.5) transports β-carotene, CD30 family paralogues discriminate between different carotenoids (Sakudoh et al. 2013).
Example: Carotenoid transporter of Bombyx mori Carotenoid-binding protein (CBP or yellow blood) (A4UVY6) Membrane receptor and transporter, Cameo2 (D2KXB3) [Soluble]
Substrates: lutein, beta-carotene
Proteins: A4UVY6 - Carotenoid-binding protein - bombyx mori (Silk moth) - Membrane / Multi-pass membrane protein; SCRB4 (D2KXB3) - Cameo2 - bombyx mori (Silk moth) - 2 TMS
Pfam: PF01130

9.B.39.1.3  Scavenger receptor class B, member 1 (SR-B1; SCARB1; CD36L1; CLA1) of 552 aas and 2 very hydrophobic TMSs, one at the N-terminus and one near the C-terminus, possibly with as many as 3 other less hydrophobic TMSs. It comprises the hepatits C receptor together with its co-receptor, CD81 tetraspanin (Bartosch et al., 2003). When defective, it leads to antibody deficiency. SR-B1 is a receptor for different ligands such as phospholipids, cholesterol esters, lipoproteins, phosphatidylserine and apoptotic cells (Proudfoot and Sahoo 2019). It facilitates the flux of free and esterified cholesterol between the cell surface and extracellular donors and acceptors, such as high density lipoproteins (HDL) and to a lesser extent, apoB-containing lipoproteins and modified lipoproteins (Orlowski et al. 2007). It is necessary for selective HDL-cholesterol uptake (Zanoni et al. 2016). It is probably involved in the phagocytosis of apoptotic cells, via its phosphatidylserine binding activity. Several proteins have been implicated in fatty acid transport by enterocytes including the scavenger receptor CD36 (SR-B2), the scavenger receptor B1 (SR-B1), and the FA transport protein 4 (FATP4) (Cifarelli and Abumrad 2018). Fatty acetates are volatile compounds that bind specifically to amino acid region 149-168 of CD36 (Tsuzuki et al. 2022). SR-BI is highly expressed in liver and steroidogenic tissues (Yu 2022). It regulates selective uptake of cholesterol esters (CEs) from HDL, revealing its role in mediating reverse cholesterol transport (RCT) and steroid hormone synthesis. In addition, SR-BI is involved in cholesterol transport, cellular inflammatory responses, platelet reactivity, and HDL-initiated signaling in the vascular system in several mouse models. Mutations in the human SR-BI gene (SCARB1) have been found to be associated with abnormally high plasma HDL-C levels and an increased risk of atherosclerotic cardiovascular disease. The key regions of SR-BI transmembrane structure and the regulatory mechanisms of SR-BI expression have been reviewed (Yu 2022). A short amphipathic alpha helix in scavenger receptor BI facilitates bidirectional HDL-cholesterol transport through a hydrophobic tunnel within SR-BI (May and Sahoo 2022). A deficiency of SR-B1 reduced the tumor load of colitis-induced or APCmin /+ -induced colorectal cancer (Chen et al. 2023).
Example: SR-B1 of Homo sapiens (Q8WTV0) [Animals]
Substrates: lipoprotein, phosphatidyl-L-serine, phospholipid, cholesteryl ester
Protein: SCARB1 (Q8WTV0) - Scavenger receptor class B member 1 - Homo sapiens (Human) - 2 TMS - Cell membrane / Multi-pass membrane protein
PMIDs: 7689561, 15489334, 12356718, 12016218, 12913001, 19159218, 20686565, 12519372, 12966036, 21226579
Pfam: PF01130

9.B.39.1.4  Putative fatty acid translocase, CD36 glycoprotein (FA translocase; FAT/CD36/SR-B2; Collagen type I receptor; thrombospondin receptor) (Glatz and Luiken 2017; Zhang et al. 2017). It is a leukocyte differentiation antigen and adhesin of 472 aas protein with 2 TMSs, one N-terminal and one C-terminal (Schwenk et al. 2010). Studies have shown that TMS 1 plays a role in formation of a homodimeric structure which may be involved in regulating signal transduction (Wei et al. 2017). Uptake of long chain unsaturated fatty acids, eicosapentaenoic acid and docosahexaenoic acid, is facilitated by CD36/SR-B2 (Glatz and Luiken 2017). Glycosylation, ubiquitination and palmitoylation are involved in regulating CD36 stability, while phosphorylation at extracellular sites affects the rate of fatty acid uptake (Luiken et al. 2016). CD36 may facilitate fatty acid uptake by an indirect mechanism (Jay and Hamilton 2016), but fatty acid uptake studies in breast cancer cells are consistent with its role in transport (Zhao et al. 2017). CD36 is also a co-receptor that enhances the response to MICs of Toxoplasma gondii (Costa Mendonça-Natividade et al. 2019). CD36 is expressed in multiple cell types, mediates lipid uptake, immunological recognition, inflammation, molecular adhesion, and apoptosis. CD36 is a transmembrane glycoprotein that contains several posttranslational modification sites and binds to diverse ligands, including apoptotic cells, thrombospondin-1 (TSP-1), and fatty acids (FAs) (Wang and Li 2019). CD36 is responsible for several metabolic disorders. It is a multifunctional scavenger receptor mediating uptake of long-chain fatty acids. Akachar et al. 2021 determined whether Lys164, exposed to the protein surface, played roles in fatty acid uptake. Conformational changes involved Lys164 which influenced the folding, utility, solubility, and stability of the protein. It also provided the structural basis for forming an opening near the principal portal for the dissociation of palmitic acid (Akachar et al. 2021). How CD36 regulates the tumor microenvironment has been reviewed (Liao et al. 2022). CD36 mediates SARS-CoV-2-envelope-protein-induced platelet activation and thrombosis by direct binding (Tang et al. 2023). It is a skeletal muscle protein, involved in fatty acid transport, that influences fatty acid oxidation rates (Maunder et al. 2023). CD36 preferentially mediates intestinal absorption of dietary Z-astaxanthin (Zhang et al. 2024). Downregulation of CD36 alleviates IgA nephropathy by promoting autophagy and inhibiting extracellular matrix accumulation in mesangial cells (Zhang et al. 2025). CD36 can transport into cells: fatty acids, lipids, proteins, proteolipids, lipoproteins, PROTAC (proteolysis-targeting chimeras, such as ARV110 which targets prostate cancer, etc (Jin et al. 2020; He et al. 2025).
Example: CD36 of Homo sapiens (P16671) [Animals]
Substrates: fatty acid
Protein: CD36 (P16671) - Platelet glycoprotein 4 - Homo sapiens (Human) - 2 TMS - Membrane / Multi-pass membrane protein
Structures: 5LGD
PMIDs: 2473841, 7693552, 7505064, 7518447, 15489334, 2468669, 11668637, 7503937, 15242332, 1371676, 8798390, 16263699, 18780401, 19159218, 7533783, 10391209, 10890433, 11950861, 12506336, 15282206
Pfam: PF01130

9.B.39.1.5  Scavenger receptor class B member 1 protein 15, SCRB15 of 504 aas and 2 TMSs. Transports β-carotene to the silk gland. Encoded by the Flesh (F) gene. 26% identical to the yellow cocoon gene product Cameo2, the lutein transporter (9.B.39.1.2; Sakudoh et al. 2013). Distinct pathways exist for the absorption and metabolism of β-carotene and zeaxanthin in the mouse intestine (Bandara et al. 2025).
Example: SCRB15 of Bombyx mori (K7ZLU1) [Insects]
Protein: K7ZLU1 - Scavenger receptor class B member 1 like protein 15 - Bombyx mori (Silk moth) - 5 TMS

9.B.39.1.6  Sensory neuron membrane protein 1, SNMP1 of 551 aas and 2 TMSs (N- and C-terminal). Plays an olfactory role that is not restricted to pheromone sensitivity. Has a role in detection and signal transduction of the fatty-acid-derived male pheromone 11-cis vaccenyl acetate (cVA). Not required for sensitivity to general odorants. Acts in concert with Or67d and lush to capture cVA molecules on the surface of Or67d expressing olfactory dendrites and facilitate their transfer to the odorant-receptor Orco complex. Essential for the electrophysiological responses of these olfactory sensory neurons (Benton et al. 2007; Jin et al. 2008; Gomez-Diaz et al. 2016).
Example: SNMP1 of Drosophila melanogaster (Fruit fly)
Protein: Snmp1 (Q9VDD3) - Sensory neuron membrane protein 1 - Drosophila melanogaster (Fruit fly) - 2 TMS - Cell membrane / Multi-pass membrane protein

9.B.39.1.7  Croquemort isoform 1 (CD36) of 259 aas and 2 TMSs, a homologue of human CD36, is a member of class B scavenger receptors, which are involved in phagocytosis of bacteria and cytokine release. Croquemort from Pacific white shrimp (LvCroquemort) and its truncated form (LvCroquemort-S1) cDNA sequences have been identified (Hou et al. 2017). LvCroquemort transcripts are highly expressed in gills, hemocytes and testis. Knock-down of LvCroquemort reduces bacterial clearance (Hou et al. 2017).
Example: Croquemort isoform 1 (CD36) of Litopenaeus vannamei
Protein: AQM58153.1 - croquemort isoform 1 - Litopenaeus vannamei - 1 TMS

9.B.39.1.8  Debris buster, Dsb of 615 aas and 2 TMSs, one near the N-terminus, and one near the C-terminus. Drosophila has 14 SR-B members whose functions are not well known. It is one of the scavenger receptors class B (SR-B) which are multifunctional transmembrane proteins which in vertebrates participate in lipid transport, pathogen clearance, lysosomal delivery and intracellular sorting. Dsb sorts components of the apical extracellular matrix which are essential for airway physiology. Since SR-B LIMP2-deficient mice show reduced expression of several apical plasma membrane proteins, sorting of proteins to the apical membrane is likely an evolutionarily conserved function of Dsb and LIMP2 (Wingen et al. 2017).
Example: The debris buster of Drosophila melanogaster
Protein: dsb (A8JNI3) - Debris buster, isoform D - Drosophila melanogaster (Fruit fly) - 2 TMS

9.B.39.1.9  Lysosomal membrane protein 2, LIMP2, LIMP-2, LIMPII, LGP85 or Scarb2, of 478 aas and 2 TMSs, N- and C-terminal. LIMP2 plays a role in the regulation of membrane transport processes in the endocytic pathway. Knipper et al. 2006 showed that LIMP2-deficient mice display a progressive high-frequency hearing loss and decreased otoacoustic emissions as early as 4 weeks of age. The decline of functional KCNQ1/KCNE1 is likely to be the primary cause of the hearing loss because LIMP2 controls the localization and the level of apically expressed membrane proteins such as KCNQ1, KCNE1 in the stria vascularis (Knipper et al. 2006). LIMP2 deficiency also causes myoclonus epilepsy and glomerulosclerosis (Berkovic et al. 2008), and genetic variants are associated with Gaucher and Parkinson's diseases (Michelakakis et al. 2012). The pathologies associated with LIMP2 have been reviewed (Dibbens et al. 2016; Zigdon et al. 2017). LIMP-2 is ubiquitinated in the N-terminal cytoplasmic domain (Fujimoto et al. 2020). It is involved in the activation of autophagy (Sakane et al. 2020).
Example: LIMP2 of Mus musculus (Mouse)
Protein: Scarb2 (O35114) - Lysosome membrane protein 2 - Mus musculus (Mouse) - 1 TMS - Lysosome membrane / Multi-pass membrane protein

9.B.39.1.10  Lysosome membrane protein II or scavenger receptor class B type 2a, Scarb2a, of 531 aas and 2 TMSs, N- and C-terminal. In the rare minnow, Gobiocypris rarus, it is the grass carp reovirus receptor, GCRV (Ou et al. 2019).
Example: Scarb2a of Danio rerio
Protein: NP_775366.1 - lysosome membrane protein 2 - Danio rerio - 2 TMS

9.B.39.1.11  Sensory neuron membrane protein 1, SNMP1, of 523 aas and 2 TMSs, N- and C-terminal, and possibly one more TMS internally. The expression patterns of SNMP1 and SNMP2 have been determined, indicating distinct functions for these two CD36-related proteins in the olfactory system (Blankenburg et al. 2019).
Example: SNMP1 of Heliothis virescens (Tobacco budworm moth)
Protein: snmp1 (Q9U1G3) - Sensory neuron membrane protein 1 - Heliothis virescens (Tobacco budworm moth) - 2 TMS - Cell membrane / Multi-pass membrane protein

9.B.39.1.12  Sensory neuron membrane protein 2, SNMP2, of 520 aas and 2 TMSs, N- and C-terminal, and possibly one more TMS internally. The expression patterns of SNMP1 and SNMP2 have been determined, and they differ greatly, indicating distinct functions for these two CD36-related proteins in the olfactory system (Blankenburg et al. 2019).
Example: ANMP2 of Heliothis virescens (Tobacco budworm moth)
Protein: snmp2 (B2RFN2) - Sensory neuron membrane protein 2 - Heliothis virescens (Tobacco budworm moth) - 2 TMS - Cell membrane / Multi-pass membrane protein

9.B.39.1.13  Lysosomal integral membrane homodimeric protein 2, LIMP2. SCARB2, CD36L2, or LIMPII, of 478 aas and two TMSs at the N- and C-termini. It acts as a lysosomal receptor for glucosylceramidase (GBA) targeting (Reczek et al. 2007) as well as a receptor for enterovirus 71 (Yamayoshi et al. 2009; Zhou et al. 2019). It plays a role in the activation of autophagy (Sakane et al. 2020). It also functions in aminophospholipid transport and is part of lysosome-endoplasmic reticulum STARD3-VAPB-dependent contact sites (Rudnik et al. 2024). LIMP-2 functions as a virus receptor (see above), a chaperone for lysosomal enzyme targeting, and a lipid transporter. The large luminal domain of LIMP-2 contains a hydrophobic tunnel that enables transport of phospholipids, sphingosine and cholesterol from the lysosomal lumen to the membrane (Rudnik et al. 2024). It interacts with the endosomal protein STARD3 and the ER-resident protein VAPB. Colocalization and physical interaction between LIMP-2 and these proteins has been demonstrated. Moreover, interaction of LIMP-2 with VAPB required the presence of STARD3. Thus, LIMP-2 is part of ER-lysosome contact sites, possibly facilitating cholesterol transport from the lysosomal to the ER membrane, possibly a novel mechanism for inter-organelle communication and lipid trafficking mediated by LIMP-2.
Example: LIMP2 or SCARB2 of Homo sapiens
Substrates: sphingosine, phospholipid, cholesterol
Protein: SCARB2 (Q14108) - Lysosome membrane protein 2 - Homo sapiens (Human) - 2 TMS - Lysosome membrane / Multi-pass membrane protein